Relations of Homo sapiens CEL in HumanCyc, through Pathway Commons
Pathway Commons derived these pairs by rule from the database's reactions. Any PMIDs belong to those reactions, and may not test the pair.

CEL catalyses a step that follows the step catalysed by DGAT1; DGAT2; LCAT [PMID 2066663, 2318975, 4335615, 4340992, 7350913, 9829992 and 2 more]; MOGAT1; MOGAT3.
CEL catalyses a step that precedes the step catalysed by AGK; CEPT1 [PMID 10191259]; DGAT1; DGAT2; DGKA; DGKB; DGKD; DGKE; DGKG; DGKH; DGKI; DGKK; DGKQ; DGKZ; LCAT [PMID 2066663, 2318975, 4335615, 4340992, 7350913, 9829992 and 2 more]; MOGAT1; MOGAT3; SELENOI [PMID 17132865].
CEL controls consumption of steroid ester.
CEL controls production of sterol.